Organism: Methanosarcina acetivorans (strain ATCC 35395 / DSM 2834 / JCM 12185 / C2A)

Sub-pathway: L-histidine from 5-phospho-alpha-D-ribose 1-diphosphate
Step 1 of 9: ATP phosphoribosyltransferase, gene hisG (MA_0217), UniProt Q8TU56, EC 2.4.2.17
  1-(5-phospho-beta-D-ribosyl)-ATP + diphosphate = 5-phospho-alpha-D-ribose 1-diphosphate + ATP [RHEA:18473]
  Cofactors: Mg(2+)
  Regulation: Feedback inhibited by histidine.
  Location: Cytoplasm
  Function: Catalyzes the condensation of ATP and 5-phosphoribose 1-diphosphate to form N'-(5'-phosphoribosyl)-ATP (PR-ATP). Has a crucial role in the pathway because the rate of histidine biosynthesis seems to be controlled primarily by regulation of HisG enzymatic activity.
  Evidence for the pathway: by sequence model
Step 2 of 9: Phosphoribosyl-ATP pyrophosphatase, gene hisE (MA_1392), UniProt P58834, EC 3.6.1.31
  1-(5-phospho-beta-D-ribosyl)-ATP + H2O = 1-(5-phospho-beta-D-ribosyl)-5'-AMP + diphosphate + H(+) [RHEA:22828]
  Location: Cytoplasm
Step 3 of 9: Phosphoribosyl-AMP cyclohydrolase, gene hisI (MA_0908), UniProt Q8TS96, EC 3.5.4.19
  1-(5-phospho-beta-D-ribosyl)-5'-AMP + H2O = 1-(5-phospho-beta-D-ribosyl)-5-[(5-phospho-beta-D-ribosylamino)methylideneamino]imidazole-4-carboxamide [RHEA:20049]
  Cofactors: Mg(2+), Zn(2+)
  Location: Cytoplasm
  Function: Catalyzes the hydrolysis of the adenine ring of phosphoribosyl-AMP.
  Evidence for the pathway: by sequence model
Step 4 of 9: 1-(5-phosphoribosyl)-5-[(5-phosphoribosylamino)methylideneamino] imidazole-4-carboxamide isomerase, gene hisA (MA_0218), UniProt Q8TU55, EC 5.3.1.16
  1-(5-phospho-beta-D-ribosyl)-5-[(5-phospho-beta-D-ribosylamino)methylideneamino]imidazole-4-carboxamide = 5-[(5-phospho-1-deoxy-D-ribulos-1-ylimino)methylamino]-1-(5-phospho-beta-D-ribosyl)imidazole-4-carboxamide [RHEA:15469]
  Location: Cytoplasm
  Evidence for the pathway: by sequence model
Step 5 of 9: Imidazole glycerol phosphate synthase subunit HisF, gene hisF (MA_0541), UniProt Q8TT96, EC 4.3.2.10
  5-[(5-phospho-1-deoxy-D-ribulos-1-ylimino)methylamino]-1-(5-phospho-beta-D-ribosyl)imidazole-4-carboxamide + L-glutamine = D-erythro-1-(imidazol-4-yl)glycerol 3-phosphate + 5-amino-1-(5-phospho-beta-D-ribosyl)imidazole-4-carboxamide + L-glutamate + H(+) [RHEA:24793]
  Location: Cytoplasm
  Evidence for the pathway: by sequence model
Step 5 of 9: Imidazole glycerol phosphate synthase subunit HisH, gene hisH (MA_0913), UniProt Q8TS91, EC 4.3.2.10, 3.5.1.2
  5-[(5-phospho-1-deoxy-D-ribulos-1-ylimino)methylamino]-1-(5-phospho-beta-D-ribosyl)imidazole-4-carboxamide + L-glutamine = D-erythro-1-(imidazol-4-yl)glycerol 3-phosphate + 5-amino-1-(5-phospho-beta-D-ribosyl)imidazole-4-carboxamide + L-glutamate + H(+) [RHEA:24793]
  L-glutamine + H2O = L-glutamate + NH4(+) [RHEA:15889]
  Location: Cytoplasm
  Evidence for the pathway: by sequence model
Step 6 of 9: Imidazoleglycerol-phosphate dehydratase, gene hisB (MA_0219), UniProt P58878, EC 4.2.1.19
  D-erythro-1-(imidazol-4-yl)glycerol 3-phosphate = 3-(imidazol-4-yl)-2-oxopropyl phosphate + H2O [RHEA:11040]
  Location: Cytoplasm
  Evidence for the pathway: by sequence model
Step 7 of 9: Histidinol-phosphate aminotransferase, gene hisC (MA_0118), UniProt Q8TUE9, EC 2.6.1.9
  L-histidinol phosphate + 2-oxoglutarate = 3-(imidazol-4-yl)-2-oxopropyl phosphate + L-glutamate [RHEA:23744]
  Cofactors: pyridoxal 5'-phosphate
  Evidence for the pathway: by sequence model
Step 9 of 9: Histidinol dehydrogenase, gene hisD (MA_3201), UniProt Q8TL41, EC 1.1.1.23
  L-histidinol + 2 NAD(+) + H2O = L-histidine + 2 NADH + 3 H(+) [RHEA:20641]
  Cofactors: Zn(2+)
  Evidence for the pathway: by sequence model

Pathway: L-histidine biosynthesis (amino-acid biosynthesis) in Methanosarcina acetivorans (strain ATCC 35395 / DSM 2834 / JCM 12185 / C2A).
